beta-L-arabinoside arabinohydrolase
KEGG reaction R01760

Equation
beta-L-Arabinoside + H2O <=> Alcohol + L-Arabinose

Compounds
* H2O (C00001, H2O)
* Alcohol (C00069, HOR)
* L-Arabinose (C00259, C5H10O5)
* beta-L-Arabinoside (C02761, C5H9O5R)

Substrate-product pairs
* Alcohol / beta-L-Arabinoside (RC00529)
* L-Arabinose / beta-L-Arabinoside (RC00530)

Enzymes
* non-reducing end beta-L-arabinopyranosidase (EC 3.2.1.88)
